TAOK3 (Homo sapiens): relations recorded in PhosphoSitePlus

TAOK3 has its phosphorylation controlled by ATM [PMID 10848581, 17396146, 17478428].